L-tryptophan biosynthesis in Salmonella arizonae (strain ATCC BAA-731 / CDC346-86 / RSK2980)

Class: Amino-acid biosynthesis

Sub-pathway: L-tryptophan from chorismate
Step 5 of 5: Tryptophan synthase alpha chain, gene trpA (SARI_01228), UniProt A9MPY6, EC 4.2.1.20
  (1S,2R)-1-C-(indol-3-yl)glycerol 3-phosphate + L-serine = D-glyceraldehyde 3-phosphate + L-tryptophan + H2O [RHEA:10532]
  Function: The alpha subunit is responsible for the aldol cleavage of indoleglycerol phosphate to indole and glyceraldehyde 3-phosphate.
  Evidence for the pathway: by sequence model
Step 5 of 5: Tryptophan synthase beta chain, gene trpB (SARI_01229), UniProt A9MPY7, EC 4.2.1.20
  (1S,2R)-1-C-(indol-3-yl)glycerol 3-phosphate + L-serine = D-glyceraldehyde 3-phosphate + L-tryptophan + H2O [RHEA:10532]
  Cofactors: pyridoxal 5'-phosphate
  Function: The beta subunit is responsible for the synthesis of L-tryptophan from indole and L-serine.
  Evidence for the pathway: by sequence model
